Hadh, hydroxyacyl-Coenzyme A dehydrogenase (Mus musculus)

Lipid-related gene in the LIPID MAPS Proteome Database (LMP001613). Gene ID 15107. UniProt Q61425.

Synonyms: AA409008; AU019341; AW742602; HCDH; Hadhsc; Schad
Alternate names: hydroxyacyl-coenzyme A dehydrogenase, mitochondrial; short chain 3-hydroxyacyl-CoA dehydrogenase; short-chain 3-hydroxyacyl-CoA dehydrogenase; hydroxylacyl-Coenzyme A dehydrogenase-dehydrogenase; L-3-hydroxyacyl-Coenzyme A dehydrogenase, short chain; medium and short chain L-3-hydroxyacyl-coenzyme A dehydrogenase
Map Location: 3 G3 3
EC Number: 1.1.1.35
Catalytic Activity: (S)-3-hydroxyacyl-CoA + NAD(+) = 3-oxoacyl-CoA + NADH.
Function: Plays an essential role in the mitochondrial beta- oxidation of short chain fatty acids. Exerts it highest activity toward 3-hydroxybutyryl-CoA.
Pathway: Lipid metabolism; fatty acid beta-oxidation.
Ptm: Succinylation at Lys-81, adjacent to a coenzyme A binding site. Desuccinylated by SIRT5. {ECO:0000269 PubMed:23806337}.
Similarity: Belongs to the 3-hydroxyacyl-CoA dehydrogenase family. {ECO:0000305}.
Subcellular Location: Mitochondrion matrix.
Subunit: Homodimer. {ECO:0000250}.
GO function: 3-hydroxyacyl-CoA dehydrogenase activity (IDA); NAD+ binding (IEA)
GO process: fatty acid beta-oxidation (IEA); negative regulation of insulin secretion (IEA); response to activity (IEA); response to drug (IEA); response to insulin (IEA)
GO component: mitochondrial inner membrane (IDA); mitochondrion (IDA); nucleus (IEA)
Domains: 3-hydroxyacyl-CoA dehydrogenase; 3-hydroxyacyl-CoA dehydrogenase, C-terminal; 3-hydroxyacyl-CoA dehydrogenase, NAD binding; 3-hydroxyacyl-CoA dehydrogenase, conserved site; 6-phosphogluconate dehydrogenase, C-terminal-like; Dehydrogenase, multihelical; NAD(P)-binding domain